Organism: Streptococcus thermophilus (strain ATCC BAA-250 / LMG 18311)

Sub-pathway: (S)-dihydroorotate from bicarbonate
Step 1 of 3: Carbamoyl phosphate synthase large chain, gene carB (stu0527), UniProt Q5M5F6, EC 6.3.4.16, 6.3.5.5
  hydrogencarbonate + L-glutamine + 2 ATP + H2O = carbamoyl phosphate + L-glutamate + 2 ADP + phosphate + 2 H(+) [RHEA:18633]
  hydrogencarbonate + NH4(+) + 2 ATP = carbamoyl phosphate + 2 ADP + phosphate + 2 H(+) [RHEA:18029]
  Cofactors: Mg(2+), Mn(2+)
  Evidence for the pathway: by sequence model
Step 2 of 3: Aspartate carbamoyltransferase catalytic subunit, gene pyrB (stu0525), UniProt Q5M5F8, EC 2.1.3.2
  carbamoyl phosphate + L-aspartate = N-carbamoyl-L-aspartate + phosphate + H(+) [RHEA:20013]
  Evidence for the pathway: by sequence model
Step 3 of 3: Dihydroorotase, gene pyrC (stu1054), UniProt Q5M4C1, EC 3.5.2.3
  (S)-dihydroorotate + H2O = N-carbamoyl-L-aspartate + H(+) [RHEA:24296]
  Cofactors: Zn(2+)
  Evidence for the pathway: by sequence model

Sub-pathway: UMP from orotate
Step 1 of 2: Orotate phosphoribosyltransferase, gene pyrE (stu0968), UniProt Q5M4H9, EC 2.4.2.10
  orotidine 5'-phosphate + diphosphate = orotate + 5-phospho-alpha-D-ribose 1-diphosphate [RHEA:10380]
  Cofactors: Mg(2+)
  Evidence for the pathway: by sequence model
Step 2 of 2: Orotidine 5'-phosphate decarboxylase, gene pyrF (stu0967), UniProt Q5M4I0, EC 4.1.1.23
  orotidine 5'-phosphate + H(+) = UMP + CO2 [RHEA:11596]
  Function: Catalyzes the decarboxylation of orotidine 5'-monophosphate (OMP) to uridine 5'-monophosphate (UMP).
  Evidence for the pathway: by sequence model

Pathway: UMP biosynthesis via de novo pathway (pyrimidine metabolism) in Streptococcus thermophilus (strain ATCC BAA-250 / LMG 18311).
